Aliphatic sulfonates import ATP-binding protein SsuB (ssuB, PA3442)

Organism: Pseudomonas aeruginosa PAO1
Location: Cell inner membrane; Peripheral membrane protein
General function: Involved in nucleotide binding
Specific function: Part of the ABC transporter complex SsuABC involved in aliphatic sulfonates import. Responsible for energy coupling to the transport system (Probable)

Reactions
Alkyl Sulfate + Adenosine triphosphate + Water => Adenosine diphosphate + Phosphate + Hydrogen ion + Alkyl Sulfate + ADP
Adenosine triphosphate + Water + methanesulfonate + Methanesulfonate => Adenosine diphosphate + Phosphate + Hydrogen ion + methanesulfonate + ADP

Metabolites
ethanesulfonate; isethionate; 3-(N-morpholino)propanesulfonate; Adenosine triphosphate; ADP; Butanesulfonate; Cysteine-S-sulfate; Ethanesulfonate; Hydrogen ion; Isethionic acid; Methanesulfonate; Phosphate; Sulfoacetate; Water

Gene Ontology
Component: cell part; membrane; plasma membrane
Function: adenyl nucleotide binding; adenyl ribonucleotide binding; ATP binding; ATPase activity; binding; catalytic activity; hydrolase activity; hydrolase activity, acting on acid anhydrides; hydrolase activity, acting on acid anhydrides, in phosphorus-containing anhydrides; nucleoside binding; nucleoside-triphosphatase activity; nucleotide binding; purine nucleoside binding; pyrophosphatase activity; transporter activity
Process: establishment of localization; transport